Cobalt-zinc-cadmium resistance

Functional roles, each with the reactions it catalyses.

Hydroxyacylglutathione hydrolase (EC 3.1.2.6)
  H2O + (R)-S-Lactoylglutathione => GSH + H+ + D-Lactate (rxn01274)
Quinolinate synthetase (EC 4.1.99.-)
  Glycerone-phosphate + Iminoaspartate => 2 H2O + Phosphate + H+ + Quinolinate (rxn02988)
Trans-aconitate 2-methyltransferase (EC 2.1.1.144)
  S-Adenosyl-L-methionine + trans-Aconitate <=> S-Adenosyl-homocysteine + (E)-3-(Methoxycarbonyl)pent-2-enedioate (rxn04016)
Cobalt-zinc-cadmium resistance protein CzcD
  Zn2+ [inside] + H+ [outside] + K+ [outside] <=> Zn2+ [outside] + H+ [inside] + K+ [inside] (rxn05315)
  H+ [outside] + K+ [outside] + Cd2+ [inside] <=> H+ [inside] + K+ [inside] + Cd2+ [outside] (rxn05517)
Ribosyl nicotinamide transporter, PnuC-like
  Nicotinamide ribonucleotide [outside] <=> Nicotinamide ribonucleotide [inside] (rxn10181)

Class: Virulence > Resistance to antibiotics and toxic compounds